Ortholog: intracellular multiplication protein IcmW
KEGG ortholog K12224
Symbol: icmW
